1,2-dihexadecanoyl-sn-glycero-3-phospho-(1D-myo-inositol-3,5-bisphosphate) + H2O = 1,2-dihexadecanoyl-sn-glycero-3-phospho-(1D-myo-inositol-5-phosphate) + phosphate
Rhea reaction RHEA:45636

Left side:
- 1,2-dihexadecanoyl-sn-glycero-3-phospho-(1D-myo-inositol-3,5-bisphosphate) [1,2-dipalmitoyl-sn-glycero-3-phospho-(1'-D-myo-inositol-3',5'-bisphosphate)(5−)]: CHEBI:78994; formula C41H76O19P3, charge -5; SMILES CCCCCCCCCCCCCCCC(=O)OC[C@H](COP(=O)([O-])O[C@@H]1[C@H](O)[C@H](OP(=O)([O-])[O-])[C@@H](O)[C@H](OP(=O)([O-])[O-])[C@H]1O)OC(=O)CCCCCCCCCCCCCCC
- H2O [water]: CHEBI:15377; formula H2O, charge 0; SMILES O
Right side:
- 1,2-dihexadecanoyl-sn-glycero-3-phospho-(1D-myo-inositol-5-phosphate) [1,2-dipalmitoyl-sn-glycero-3-phospho-(1D-myo-inositol-5-phosphate)(3−)]: CHEBI:84968; formula C41H77O16P2, charge -3; SMILES CCCCCCCCCCCCCCCC(=O)OC[C@H](COP(=O)([O-])O[C@H]1[C@H](O)[C@@H](OP(=O)([O-])[O-])[C@H](O)[C@@H](O)[C@H]1O)OC(=O)CCCCCCCCCCCCCCC
- phosphate [hydrogenphosphate]: CHEBI:43474; formula HO4P, charge -2; SMILES O=P([O-])([O-])O
Reaction SMILES (left to right): CCCCCCCCCCCCCCCC(=O)OC[C@H](COP(=O)([O-])O[C@@H]1[C@H](O)[C@H](OP(=O)([O-])[O-])[C@@H](O)[C@H](OP(=O)([O-])[O-])[C@H]1O)OC(=O)CCCCCCCCCCCCCCC.[H]O[H]>>CCCCCCCCCCCCCCCC(=O)OC[C@H](COP(=O)([O-])O[C@H]1[C@H](O)[C@@H](OP(=O)([O-])[O-])[C@H](O)[C@@H](O)[C@H]1O)OC(=O)CCCCCCCCCCCCCCC.O=P([O-])([O-])O
Status: approved, chemically balanced.
Gene Ontology function: GO:0052629 phosphatidylinositol-3,5-bisphosphate 3-phosphatase activity
Specific form of: a 1,2-diacyl-sn-glycero-3-phospho-(1D-myo-inositol-3,5-bisphosphate) + H2O = a 1,2-diacyl-sn-glycero-3-phospho-(1D-myo-inositol-5-phosphate) + phosphate (RHEA:39019)

Enzymes curated in Swiss-Prot (11 proteins, 8 organisms):
- Homo sapiens (Human): MTM1, Myotubularin (Q13496; experimental; PMID:12646134); MTMR3, Phosphatidylinositol-3,5-bisphosphate 3-phosphatase MTMR3 (Q13615; experimental; PMID:11676921)
- Bos taurus (Bovine): MTM1, Myotubularin (A6QLT4; by similarity)
- Caenorhabditis elegans: mtm-3, Phosphatidylinositol-3,5-bisphosphate 3-phosphatase MTMR3 (Q22712; by similarity)
- Mus musculus (Mouse): Mtmr3, Phosphatidylinositol-3,5-bisphosphate 3-phosphatase MTMR3 (Q8K296; by similarity); Mtm1, Myotubularin (Q9Z2C5; by similarity)
- Pongo abelii (Sumatran orangutan) (Pongo pygmaeus abelii): MTM1, Myotubularin (Q5R9S3; by similarity)
- Rattus norvegicus (Rat): Mtmr3, Phosphatidylinositol-3,5-bisphosphate 3-phosphatase MTMR3 (Q5PQT2; by similarity); Mtm1, Myotubularin (Q6AXQ4; by similarity)
- Xenopus laevis (African clawed frog): mtm1, Myotubularin (Q52KU6; by similarity)
- Xenopus tropicalis (Western clawed frog) (Silurana tropicalis): mtm1, Myotubularin (Q5EB32; by similarity)

Literature: PMID:11676921, PMID:15840652, PMID:12646134
